Ortholog: N-acyl-2-dehydroaromatic-amino-acid cyclase
KEGG ortholog K29151
Symbol: tyzB, moeW
EC: 6.1.3.2
